EC 6.3.2.3: glutathione synthase (BRENDA) (part 4 of 6)
Reaction: ATP + gamma-L-glutamyl-L-cysteine + glycine = ADP + phosphate + glutathione

Herrera, K.; Cahoon, R.E.; Kumaran, S.; Jez, J. Reaction mechanism of glutathione synthetase from Arabidopsis thaliana: site-directed mutagenesis of active site residues (2007), J. Biol. Chem., 282, 17157-17165.
Organisms: Arabidopsis thaliana
kcat: 1.593 s-1 for ATP (mutant enzyme Q226N, at 25°C in 100 mM HEPES (pH 7.5), 150 mM NaCl, 20 mM MgCl2, 2.5 mM gamma-glutamylcysteine, 10 mM glycine, 2.5 mM disodium ATP, 2 mM sodium phosphoenolpyruvate, 0.2 mM NADH, 5 units of type III rabbit muscle pyruvate kinase, and 10 units of type II rabbit muscle lactate dehydrogenase); 2.183 s-1 for ATP (mutant enzyme R454K, at 25°C in 100 mM HEPES (pH 7.5), 150 mM NaCl, 20 mM MgCl2, 2.5 mM gamma-glutamylcysteine, 10 mM glycine, 2.5 mM disodium ATP, 2 mM sodium phosphoenolpyruvate, 0.2 mM NADH, 5 units of type III rabbit muscle pyruvate kinase, and 10 units of type II rabbit muscle lactate dehydrogenase); 2.467 s-1 for Gly (mutant enzyme R454K, at 25°C in 100 mM HEPES (pH 7.5), 150 mM NaCl, 20 mM MgCl2, 2.5 mM gamma-glutamylcysteine, 10 mM glycine, 2.5 mM disodium ATP, 2 mM sodium phosphoenolpyruvate, 0.2 mM NADH, 5 units of type III rabbit muscle pyruvate kinase, and 10 units of type II rabbit muscle lactate dehydrogenase); 2.583 s-1 for Gly (mutant enzyme E220Q, at 25°C in 100 mM HEPES (pH 7.5), 150 mM NaCl, 20 mM MgCl2, 2.5 mM gamma-glutamylcysteine, 10 mM glycine, 2.5 mM disodium ATP, 2 mM sodium phosphoenolpyruvate, 0.2 mM NADH, 5 units of type III rabbit muscle pyruvate kinase, and 10 units of type II rabbit muscle lactate dehydrogenase); 2.94 s-1 for ATP (mutant enzyme Q226N, at 25°C in 100 mM HEPES (pH 7.5), 150 mM NaCl, 20 mM MgCl2, 2.5 mM gamma-glutamylcysteine, 10 mM glycine, 2.5 mM disodium ATP, 2 mM sodium phosphoenolpyruvate, 0.2 mM NADH, 5 units of type III rabbit muscle pyruvate kinase, and 10 units of type II rabbit muscle lactate dehydrogenase); 2.94 s-1 for ATP (mutant enzyme R454K, at 25°C in 100 mM HEPES (pH 7.5), 150 mM NaCl, 20 mM MgCl2, 2.5 mM gamma-glutamylcysteine, 10 mM glycine, 2.5 mM disodium ATP, 2 mM sodium phosphoenolpyruvate, 0.2 mM NADH, 5 units of type III rabbit muscle pyruvate kinase, and 10 units of type II rabbit muscle lactate dehydrogenase); 2.94 s-1 for Gly (mutant enzyme R454K, at 25°C in 100 mM HEPES (pH 7.5), 150 mM NaCl, 20 mM MgCl2, 2.5 mM gamma-glutamylcysteine, 10 mM glycine, 2.5 mM disodium ATP, 2 mM sodium phosphoenolpyruvate, 0.2 mM NADH, 5 units of type III rabbit muscle pyruvate kinase, and 10 units of type II rabbit muscle lactate dehydrogenase); 3-6 s-1 for ATP (mutant enzyme E220Q, at 25°C in 100 mM HEPES (pH 7.5), 150 mM NaCl, 20 mM MgCl2, 2.5 mM gamma-glutamylcysteine, 10 mM glycine, 2.5 mM disodium ATP, 2 mM sodium phosphoenolpyruvate, 0.2 mM NADH, 5 units of type III rabbit muscle pyruvate kinase, and 10 units of type II rabbit muscle lactate dehydrogenase); 3-6 s-1 for Gly (mutant enzyme E220Q, at 25°C in 100 mM HEPES (pH 7.5), 150 mM NaCl, 20 mM MgCl2, 2.5 mM gamma-glutamylcysteine, 10 mM glycine, 2.5 mM disodium ATP, 2 mM sodium phosphoenolpyruvate, 0.2 mM NADH, 5 units of type III rabbit muscle pyruvate kinase, and 10 units of type II rabbit muscle lactate dehydrogenase); 3.13 s-1 for gamma-Glu-L-Cys (mutant enzyme R454K, at 25°C in 100 mM HEPES (pH 7.5), 150 mM NaCl, 20 mM MgCl2, 2.5 mM gamma-glutamylcysteine, 10 mM glycine, 2.5 mM disodium ATP, 2 mM sodium phosphoenolpyruvate, 0.2 mM NADH, 5 units of type III rabbit muscle pyruvate kinase, and 10 units of type II rabbit muscle lactate dehydrogenase); 3.13 s-1 for gamma-Glu-L-Cys (mutant enzyme S155A, at 25°C in 100 mM HEPES (pH 7.5), 150 mM NaCl, 20 mM MgCl2, 2.5 mM gamma-glutamylcysteine, 10 mM glycine, 2.5 mM disodium ATP, 2 mM sodium phosphoenolpyruvate, 0.2 mM NADH, 5 units of type III rabbit muscle pyruvate kinase, and 10 units of type II rabbit muscle lactate dehydrogenase); 3.183 s-1 for ATP (mutant enzyme E220Q, at 25°C in 100 mM HEPES (pH 7.5), 150 mM NaCl, 20 mM MgCl2, 2.5 mM gamma-glutamylcysteine, 10 mM glycine, 2.5 mM disodium ATP, 2 mM sodium phosphoenolpyruvate, 0.2 mM NADH, 5 units of type III rabbit muscle pyruvate kinase, and 10 units of type II rabbit muscle lactate dehydrogenase); 3.25 s-1 for gamma-Glu-L-Cys (mutant enzyme E220Q, at 25°C in 100 mM HEPES (pH 7.5), 150 mM NaCl, 20 mM MgCl2, 2.5 mM gamma-glutamylcysteine, 10 mM glycine, 2.5 mM disodium ATP, 2 mM sodium phosphoenolpyruvate, 0.2 mM NADH, 5 units of type III rabbit muscle pyruvate kinase, and 10 units of type II rabbit muscle lactate dehydrogenase)
kcat: 3.3 s-1 for gamma-Glu-L-Cys (mutant enzyme S153A, at 25°C in 100 mM HEPES (pH 7.5), 150 mM NaCl, 20 mM MgCl2, 2.5 mM gamma-glutamylcysteine, 10 mM glycine, 2.5 mM disodium ATP, 2 mM sodium phosphoenolpyruvate, 0.2 mM NADH, 5 units of type III rabbit muscle pyruvate kinase, and 10 units of type II rabbit muscle lactate dehydrogenase); 3.3 s-1 for ATP (mutant enzyme S155A, at 25°C in 100 mM HEPES (pH 7.5), 150 mM NaCl, 20 mM MgCl2, 2.5 mM gamma-glutamylcysteine, 10 mM glycine, 2.5 mM disodium ATP, 2 mM sodium phosphoenolpyruvate, 0.2 mM NADH, 5 units of type III rabbit muscle pyruvate kinase, and 10 units of type II rabbit muscle lactate dehydrogenase); 3.3 s-1 for Gly (mutant enzyme S155A, at 25°C in 100 mM HEPES (pH 7.5), 150 mM NaCl, 20 mM MgCl2, 2.5 mM gamma-glutamylcysteine, 10 mM glycine, 2.5 mM disodium ATP, 2 mM sodium phosphoenolpyruvate, 0.2 mM NADH, 5 units of type III rabbit muscle pyruvate kinase, and 10 units of type II rabbit muscle lactate dehydrogenase); 3.517 s-1 for gamma-Glu-L-Cys (mutant enzyme S155A, at 25°C in 100 mM HEPES (pH 7.5), 150 mM NaCl, 20 mM MgCl2, 2.5 mM gamma-glutamylcysteine, 10 mM glycine, 2.5 mM disodium ATP, 2 mM sodium phosphoenolpyruvate, 0.2 mM NADH, 5 units of type III rabbit muscle pyruvate kinase, and 10 units of type II rabbit muscle lactate dehydrogenase); 3.817 s-1 for gamma-Glu-L-Cys (mutant enzyme R454K, at 25°C in 100 mM HEPES (pH 7.5), 150 mM NaCl, 20 mM MgCl2, 2.5 mM gamma-glutamylcysteine, 10 mM glycine, 2.5 mM disodium ATP, 2 mM sodium phosphoenolpyruvate, 0.2 mM NADH, 5 units of type III rabbit muscle pyruvate kinase, and 10 units of type II rabbit muscle lactate dehydrogenase); 5.083 s-1 for ATP (mutant enzyme S155A, at 25°C in 100 mM HEPES (pH 7.5), 150 mM NaCl, 20 mM MgCl2, 2.5 mM gamma-glutamylcysteine, 10 mM glycine, 2.5 mM disodium ATP, 2 mM sodium phosphoenolpyruvate, 0.2 mM NADH, 5 units of type III rabbit muscle pyruvate kinase, and 10 units of type II rabbit muscle lactate dehydrogenase); 5.183 s-1 for Gly (mutant enzyme S155A, at 25°C in 100 mM HEPES (pH 7.5), 150 mM NaCl, 20 mM MgCl2, 2.5 mM gamma-glutamylcysteine, 10 mM glycine, 2.5 mM disodium ATP, 2 mM sodium phosphoenolpyruvate, 0.2 mM NADH, 5 units of type III rabbit muscle pyruvate kinase, and 10 units of type II rabbit muscle lactate dehydrogenase); 5.317 s-1 for gamma-Glu-L-Cys (mutant enzyme S153A, at 25°C in 100 mM HEPES (pH 7.5), 150 mM NaCl, 20 mM MgCl2, 2.5 mM gamma-glutamylcysteine, 10 mM glycine, 2.5 mM disodium ATP, 2 mM sodium phosphoenolpyruvate, 0.2 mM NADH, 5 units of type III rabbit muscle pyruvate kinase, and 10 units of type II rabbit muscle lactate dehydrogenase); 5.7 s-1 for ATP (mutant enzyme S153A, at 25°C in 100 mM HEPES (pH 7.5), 150 mM NaCl, 20 mM MgCl2, 2.5 mM gamma-glutamylcysteine, 10 mM glycine, 2.5 mM disodium ATP, 2 mM sodium phosphoenolpyruvate, 0.2 mM NADH, 5 units of type III rabbit muscle pyruvate kinase, and 10 units of type II rabbit muscle lactate dehydrogenase); 6.08 s-1 for gamma-Glu-L-Cys (mutant enzyme Q226A, at 25°C in 100 mM HEPES (pH 7.5), 150 mM NaCl, 20 mM MgCl2, 2.5 mM gamma-glutamylcysteine, 10 mM glycine, 2.5 mM disodium ATP, 2 mM sodium phosphoenolpyruvate, 0.2 mM NADH, 5 units of type III rabbit muscle pyruvate kinase, and 10 units of type II rabbit muscle lactate dehydrogenase); 6.08 s-1 for gamma-Glu-L-Cys (mutant enzyme Q226N, at 25°C in 100 mM HEPES (pH 7.5), 150 mM NaCl, 20 mM MgCl2, 2.5 mM gamma-glutamylcysteine, 10 mM glycine, 2.5 mM disodium ATP, 2 mM sodium phosphoenolpyruvate, 0.2 mM NADH, 5 units of type III rabbit muscle pyruvate kinase, and 10 units of type II rabbit muscle lactate dehydrogenase); 7.2 s-1 for Gly (mutant enzyme S153A, at 25°C in 100 mM HEPES (pH 7.5), 150 mM NaCl, 20 mM MgCl2, 2.5 mM gamma-glutamylcysteine, 10 mM glycine, 2.5 mM disodium ATP, 2 mM sodium phosphoenolpyruvate, 0.2 mM NADH, 5 units of type III rabbit muscle pyruvate kinase, and 10 units of type II rabbit muscle lactate dehydrogenase); 12.1 s-1 for ATP (wild type enzyme, at 25°C in 100 mM HEPES (pH 7.5), 150 mM NaCl, 20 mM MgCl2, 2.5 mM gamma-glutamylcysteine, 10 mM glycine, 2.5 mM disodium ATP, 2 mM sodium phosphoenolpyruvate, 0.2 mM NADH, 5 units of type III rabbit muscle pyruvate kinase, and 10 units of type II rabbit muscle lactate dehydrogenase)
kcat: 12.2 s-1 for gamma-Glu-L-Cys (wild type enzyme, at 25°C in 100 mM HEPES (pH 7.5), 150 mM NaCl, 20 mM MgCl2, 2.5 mM gamma-glutamylcysteine, 10 mM glycine, 2.5 mM disodium ATP, 2 mM sodium phosphoenolpyruvate, 0.2 mM NADH, 5 units of type III rabbit muscle pyruvate kinase, and 10 units of type II rabbit muscle lactate dehydrogenase); 12.6 s-1 for Gly (wild type enzyme, at 25°C in 100 mM HEPES (pH 7.5), 150 mM NaCl, 20 mM MgCl2, 2.5 mM gamma-glutamylcysteine, 10 mM glycine, 2.5 mM disodium ATP, 2 mM sodium phosphoenolpyruvate, 0.2 mM NADH, 5 units of type III rabbit muscle pyruvate kinase, and 10 units of type II rabbit muscle lactate dehydrogenase)
Variants: E148A (inactive enzyme); E148Q (inactive enzyme); E220A (decreased activity); E220Q (decreased activity); E371A (inactive enzyme); E371Q (decreased activity); E429A (inactive enzyme); E429A (decreased activity); E429Q (inactive enzyme); E429Q (decreased activity); K313M (inactive enzyme); K367M (inactive enzyme); K456M (decreased activity); N150A (inactive enzyme); N150D (inactive enzyme); N376A (decreased activity); Q226A (decreased activity); Q226N (decreased activity); R132A (inactive enzyme); R132K (decreased activity); R274A (decreased activity); R274K (decreased activity); R454A (decreased activity); R454K (decreased activity); S153A (decreased activity); S155A (decreased activity)
Cloning: expressed in Escherichia coli strain C41(DE3)
Purification: Ni2+ affinity chromatography and gel filtration
Names used: Glutathione synthetase

Muglia, C.I.; Grasso, D.H.; Aguilar, O.M. Rhizobium tropici response to acidity involves activation of glutathione synthesis (2007), Microbiology, 153, 1286-1296.
Organisms: Rhizobium tropici, Rhizobium tropici CIAT899
Cloning: expressed in Escherichia coli [Rhizobium tropici]
Names used: Glutathione synthetase [Rhizobium tropici]

Borras-Hidalgo, O.; Thomma, B.P.; Collazo, C.; Chacon, O.; Borroto, C.J.; Ayra, C.; Portieles, R.; Lopez, Y.; Pujol, M. EIL2 transcription factor and glutathione synthetase are required for defense of tobacco against tobacco blue mold (2006), Mol. Plant Microbe Interact., 19, 399-406.
Organisms: Nicotiana megalosiphon
Names used: Glutathione synthetase

Stevenson, D.J.; Morgan, C.; McLellan, L.I.; Helen Grant, M. Reduced glutathione levels and expression of the enzymes of glutathione synthesis in cryopreserved hepatocyte monolayer cultures (2007), Toxicol. In Vitro, 21, 527-532.
Organisms: Rattus norvegicus
Source tissue: hepatocyte
Thermal stability: -78 °C (expression of the enzyme is absent after cryopreservation using increasing concentrations of DMSO at -78°C)
Organic solvents: DMSO (expression of the enzyme is absent after cryopreservation using increasing concentrations of DMSO at -78°C)

Ren, J.; Privratsky, J.R.; Yang, X.; Dong, F.; Carlson, E.C. Metallothionein alleviates glutathione depletion-induced oxidative cardiomyopathy in murine hearts (2008), Crit. Care Med., 36, 2106-2116.
Organisms: Mus musculus
Natural substrates and products: glutathione depletion is critical in cardiac dysfunction, antioxidant therapy shows positive effects on the redox state and in the disease, e.g. in metallothionein overexpressing transgenic mice or by application of buthionine sulfoximine, overview
Inhibitors (-): buthionine sulfoximine (reduces the GSH level and the GSH/GSSG ratio without altering GSSG levels in hearts, livers, and kidneys)
Source tissue: heart; kidney; liver

Du, T.; Ciccotosto, G.D.; Cranston, G.A.; Kocak, G.; Masters, C.L.; Crouch, P.J.; Cappai, R.; White, A.R. Neurotoxicity from glutathione depletion is mediated by Cu-dependent p53 activation (2008), Free Radic. Biol. Med., 44, 44-55.
Organisms: Mus musculus
Natural substrates and products: ATP + gamma-L-glutamyl-L-cysteine + glycine -> ADP + phosphate + glutathione (the enzyme catalyzes the last step in glutathione biosynthesis, loss of intracellular neuronal GSH is an important feature of neurodegenerative disorders including Alzheimer's disease, Parkinson's disease, and amyotrophic lateral sclerosis, overview); the consequences of GSH depletion include increased oxidative damage to proteins, lipids, and DNA and subsequent cytotoxic effects. GSH is also an important modulator of cellular copper homeostasis and altered Cu metabolism is central to the pathology of several neurodegenerative diseases. Both neurons and fibroblasts revealed increased expression and activation of p53 after depletion of GSH
Substrates and products: ATP + gamma-L-glutamyl-L-cysteine + glycine -> ADP + phosphate + glutathione
Cofactors: ATP
Metals and ions: Mg2+
Inhibitors (-): buthionine sulfoximine
Source tissue: fibroblast; neuron (primary cortical neurons); NIH-3T3 cell
Names used: Glutathione synthetase

Bahia, P.K.; Rattray, M.; Williams, R.J. Dietary flavonoid (-)epicatechin stimulates phosphatidylinositol 3-kinase-dependent anti-oxidant response element activity and up-regulates glutathione in cortical astrocytes (2008), J. Neurochem., 106, 2194-2204.
Organisms: Mus musculus
Protein: swiss mice
Natural substrates and products: ATP + gamma-L-glutamyl-L-cysteine + glycine -> ADP + phosphate + glutathione; the anti-oxidant response element promotes the expression of protective proteins including those required for glutathione synthesis, i.e. the xCT cystine antiporter, gamma-glutamylcysteine synthetase and glutathione synthase, overview
Cofactors: ATP
Metals and ions: Mg2+
Activators (+): (-)epicatechin upregulates the anti-oxidant response element, ARE, via an phosphatidylinositol 3-kinase-dependent pathway, ARE promotes the expression of protective proteins including those required for glutathione synthesis, i.e. the xCT cystine antiporter, gamma-glutamylcysteine synthetase and glutathione synthase, in cortical astrocytes, but not in neurons, overview, cyclic AMP response element and 3'-O-methyl-epicatechin play no significant role in enzyme upregulation
Source tissue: astrocyte (primary cortical astrocytes); brain; neuron (primary)
pH optimum: 7 (assay at)

Lu, S.C. Regulation of glutathione synthesis (2008), Mol. Aspects Med., 30, 42-59.
Organisms: Homo sapiens, Mus musculus, Rattus norvegicus
Natural substrates and products: ATP + gamma-L-glutamyl-L-cysteine + glycine -> ADP + phosphate + glutathione (glutathione is a ubiquitous intracellular peptide with diverse functions that include detoxification, antioxidant defense, maintenance of thiol status, and modulation of cell proliferation, whose biosynthesis is tightly regulated, overview. GSH synthase is regulated in a coordinated manner and its up-regulation can further enhance the capacity of the cell to synthesize GSH, enzyme regulation, detailed overview) [Homo sapiens, Rattus norvegicus]; ATP + gamma-L-glutamyl-L-cysteine + glycine -> ADP + phosphate + glutathione (glutathione is a ubiquitous intracellular peptide with diverse functions that include detoxification, antioxidant defense, maintenance of thiol status, and modulation of cell proliferation, whose biosynthesis is tightly regulated, overview. GSH synthase is regulated in a coordinated manner and its up-regulation can further enhance the capacity of the cell to synthesize GSH, enzyme regulation, detailed overview. Changes in GSH homeostasis occur in mice with liver-specific retinoid X receptor RXRalpha deletion) [Mus musculus]; dysregulation of GSH synthesis is increasingly being recognized as contributing to the pathogenesis of many pathological conditions including diabetes mellitus, pulmonary fibrosis, cholestatic liver injury, endotoxemia and drug-resistant tumor cells [Mus musculus, Rattus norvegicus]; dysregulation of GSH synthesis occurs in aging and is increasingly being recognized as contributing to the pathogenesis of many pathological conditions including diabetes mellitus, pulmonary fibrosis, cholestatic liver injury, endotoxemia and drug-resistant tumor cells, detailed overview. Decrease in the activity of GS alone without a change in glutathione cysteine ligase, GCL EC 6.3.2.2, and a fall in muscle GSH levels occur after surgical trauma in human skeletal muscle [Homo sapiens]
Substrates and products: ATP + gamma-L-glutamyl-L-cysteine + glycine -> ADP + phosphate + glutathione [Mus musculus, Homo sapiens, Rattus norvegicus]
Cofactors: ATP [Mus musculus, Homo sapiens, Rattus norvegicus]
Metals and ions: Mg2+ [Mus musculus, Homo sapiens, Rattus norvegicus]
Activators (+): monocrotaline (treatment of rats with monocrotaline, a pyrrolizidine alkaloid, increases the activity of GS) [Rattus norvegicus]; oxidative stress induces the enzyme, key transcription factors include Nrf2/Nrf1 via the antioxidant response element, ARE, activator protein-1, AP-1, and nuclear factor kappa B, NFkappaB. Basal expression requires AP-1 and NFkappaB [Rattus norvegicus]; oxidative stress induces the enzyme, key transcription factors include Nrf2/Nrf1 via the antioxidant response element, ARE, activator protein-1, AP-1, and nuclear factor kappa B, NFkappaB. Nrf1 and Nrf2 overexpression induces the human GS promoter activity [Homo sapiens]; oxidative stress induces the enzyme, key transcription factors include Nrf2/Nrf1 via the antioxidant response element, ARE, activator protein-1, AP-1, and nuclear factor kappa B, NFkappaB. Nrf1 is required for basal expression of GS in the mouse [Mus musculus]
Localisation: cytosol [Mus musculus, Homo sapiens, Rattus norvegicus]
Source tissue: liver [Mus musculus, Homo sapiens, Rattus norvegicus]; skeletal muscle [Homo sapiens]
Variants: decreased hepatic GSH levels occur, which correlated with a fall in GS activity, in Tat transgenic mice. GCLC and GS are coordinately regulated but GCLM is unchanged in liver-specific retinoid X receptor alpha knockout mice [Mus musculus]
Cloning: cloning of the enzyme promoter and molecular mechanisms of GS transcriptional regulation, overview. Nrf1 and Nrf2 overexpression induces the human GS promoter activity. Human GS promoter contains two regions with homology to the nuclear factor erythroid 2, NFE2, motif that are required for basal activity as mutation of these sites reduces the human GS promoter activity by 66% [Homo sapiens]; cloning of the enzyme promoter and molecular mechanisms of GS transcriptional regulation. The rat GS promoter contains functional AP-1 sites, some of which act as enhancers. It also contains a functional NF1 site that acts as a repressor, and basal expression requires AP-1 and NFkappaB, overview [Rattus norvegicus]; Nrf1 is required for basal expression of GS in the mouse [Mus musculus]
Application: medicine (the enzyme is a target for therapy of disease like diabetes mellitus, pulmonary fibrosis, cholestatic liver injury, endotoxemia and drug-resistant tumor cells, since manipulation of the GSH synthetic capacity is beneficial in treatment of many of these disorders) [Homo sapiens]
Names used: GSH synthase [Mus musculus, Homo sapiens, Rattus norvegicus]

Pasternak, M.; Lim, B.; Wirtz, M.; Hell, R.; Cobbett, C.S.; Meyer, A.J. Restricting glutathione biosynthesis to the cytosol is sufficient for normal plant development (2008), Plant J., 53, 999-1012.
Organisms: Arabidopsis thaliana
Protein: GSH2 (P46416) (gene gsh2)
Natural substrates and products: ATP + gamma-L-glutamyl-L-cysteine + glycine -> ADP + phosphate + glutathione (GSH homeostasis in plants is essential for cellular redox control and efficient responses to abiotic and biotic stress. Compartmentation of the GSH biosynthetic pathway is a unique feature of plants, restricting glutathione biosynthesis to the cytosol is sufficient for normal plant development, overview)
Substrates and products: ATP + gamma-L-glutamyl-L-cysteine + glycine -> ADP + phosphate + glutathione
Localisation: chloroplast; cytosol
Source tissue: embryo; leaf; seedling
Variants: construction of gsh2 insertion mutants, the mutants have a seedling lethal phenotype in contrast to the embryo lethal phenotype of gamma-glutamate cysteine ligase, gsh1, EC 6.3.2.2, null mutants, overview. The mutants show hyperaccumulation of gamma-glutamylcysteine to levels 5000-fold that in the wild-type and 200fold wild-type levels of GSH, phenotype, overview. Complementation of gsh2 mutants with the cytosol-specific GSH2 give rise to phenotypically wild-type transgenic plants
Cloning: gene gsh2, physical mapping and genotyping, expression analysis, overview
Names used: Glutathione synthetase; GSH2

Nishiya, T.; Mori, K.; Hattori, C.; Kai, K.; Kataoka, H.; Masubuchi, N.; Jindo, T.; Manabe, S. The crucial protective role of glutathione against tienilic acid hepatotoxicity in rats (2008), Toxicol. Appl. Pharmacol., 232, 280-291.
Organisms: Rattus norvegicus
Protein: Gss (P46413) (Sprague-Dawley rats)
Natural substrates and products: ATP + gamma-L-glutamyl-L-cysteine + glycine -> ADP + phosphate + glutathione (the enzyme catalyzes the last step in glutathione biosynthesis)
Substrates and products: ATP + gamma-L-glutamyl-L-cysteine + glycine -> ADP + phosphate + glutathione
Cofactors: ATP
Metals and ions: Mg2+
Activators (+): tienilic acid induces the glutathione synthetase and all enzymes of the glutathione biosynthesis pathway, oxidative stress response, and phase II drug metabolism as do oxidative and/or electrophilic stresses, e.g. caused by tienilic acid, regulatory effects, overview
Source tissue: liver (expression level in presence or absence of tienilic acid, overview)
Names used: Glutathione synthetase; GSS

Muniz Ortiz, J.G.; Opoka, R.; Kane, D.; Cartwright, I.L. Investigating arsenic susceptibility from a genetic perspective in Drosophila reveals a key role for glutathione synthetase (2008), Toxicol. Sci., 107, 416-426.
Organisms: Drosophila melanogaster
Natural substrates and products: ATP + gamma-L-glutamyl-L-cysteine + glycine -> ADP + phosphate + glutathione (an optimally functioning two-step glutathione biosynthetic pathway is required in vivo for a robust defense against arsenite)
Substrates and products: ATP + gamma-L-glutamyl-L-cysteine + glycine -> ADP + phosphate + glutathione
Cofactors: ATP
Metals and ions: Mg2+
Variants: creation of targeted X chromosomal deficiency lines. Relative arsenite sensitivity arises when the dose of the glutathione synthetase gene expression is reduced by half. Knockdown of GS expression by RNAi in cultured S2 cells leads to enhanced arsenite sensitivity, while GS RNAi applied to intact organisms dramatically reduces the concentration of food-borne arsenite compatible with successful growth and development, phenotypes, overview
Cloning: GS gene, located at chromosome 16F1, mapping of an X-linked arsenite-tolerance component to subdivision 16, overview
Names used: Glutathione synthetase

Jackson, R.M.; Gupta, C. Hypoxia and kinase activity regulate lung epithelial cell glutathione (2010), Exp. Lung Res., 36, 45-56.
Organisms: Homo sapiens
Substrates and products: glycine + ATP + gamma-L-glutamyl-L-cysteine -> ADP + phosphate + glutathione (assay at pH 8.2)
Inhibitors (-): decrease of enzyme activity in hypoxia: 20% after 6 h, 17% after 12 h, 23% after 24 h, hypoxia-induced decrease in enzyme activity may be prevented by MAPK inhibition and catalase
Source tissue: A-549 cell
pH optimum: 8.2 (assay at)
Names used: Glutathione synthase; GS

Cruz de Carvalho, M.H.; Brunet, J.; Bazin, J.; Kranner, I.; d Arcy-Lameta, A.; Zuily-Fodil, Y.; Contour-Ansel, D. Homoglutathione synthetase and glutathione synthetase in drought-stressed cowpea leaves: expression patterns and accumulation of low-molecular-weight thiols (2010), J. Plant Physiol., 167, 480-487.
Organisms: Vigna unguiculata
Expression: up-regulated (increased expression in response to progressive drought stress)
Source tissue: leaf
Cloning: expression in Escherichia coli
Names used: Glutathione synthetase

Fyfe, P.K.; Alphey, M.S.; Hunter, W.N. Structure of Trypanosoma brucei glutathione synthetase: domain and loop alterations in the catalytic cycle of a highly conserved enzyme (2010), Mol. Biochem. Parasitol., 170, 93-99.
Organisms: Trypanosoma brucei
Subunits: dimer
Crystal structure: hanging drop vapour diffusion method
Cloning: expression in Escherichia coli rosetta
Purification: nickel affinity chromatography and gel filtration chromatography
Names used: Glutathione synthetase; TbGS

Uchida, M.; Sugaya, M.; Kanamaru, T.; Hisatomi, H. Alternative RNA splicing in expression of the glutathione synthetase gene in human cells (2010), Mol. Biol. Rep., 37, 2105-2109.
Organisms: Homo sapiens
Protein: GSS (P48637)
Expression: novel alternative splicing variant
Source tissue: Colo-201 cell; colon; heart; Huh-7 cell; K-562 cell; kidney; liver; lung; NALM-6 cell; peripheral blood; placenta; skeletal muscle; spleen; SW-480 cell; uterus
Names used: Glutathione synthetase

Liedschulte, V.; Wachter, A.; Zhigang, A.; Rausch, T. Exploiting plants for glutathione (GSH) production: Uncoupling GSH synthesis from cellular controls results in unprecedented GSH accumulation (2010), Plant Biotechnol. J., 8, 1-14.
Organisms: Streptococcus thermophilus
Protein: D7P1H2
Substrates and products: gamma-L-glutamyl-L-cysteine + glycine + ATP -> ADP + phosphate + glutathione
KM: 0.083 mM for ATP; 0.762 mM for gamma-L-glutamyl-L-cysteine; 4.33 mM for glycine
Localisation: cytosol; plastid
Molecular weight: 80000 Da (SDS-PAGE)
Cloning: expression in Escherichia coli, transformation into tobacco plants
Purification: Ni2+ affinity chromatography
Names used: Glutathione synthetase (bifunctional enzyme, also gamma-glutamylcysteine ligase activity, EC 6.3.2.2); StGCL-GS

Dinescu, A.; Brown, T.R.; Barelier, S.; Cundari, T.R.; Anderson, M.E. The role of the glycine triad in human glutathione synthetase (2010), Biochem. Biophys. Res. Commun., 400, 511-516.
Organisms: Homo sapiens
Substrates and products: ATP + gamma-L-Glu-aminobutanoate + Gly -> ADP + phosphate + ophthalmic acid
KM: 0.012 mM for ATP (wild-type, 37°C, pH not specified in the publication); 0.1 mM for gamma-L-Glu-aminobutanoate (mutant G371V, 37°C, pH not specified in the publication); 0.12 mM for ATP (mutant G371V, 37°C, pH not specified in the publication); 0.44 mM for ATP (mutant G369V, 37°C, pH not specified in the publication); 0.53 mM for Gly (wild-type, 37°C, pH not specified in the publication); 0.89 mM for gamma-L-Glu-aminobutanoate (mutant G369V, 37°C, pH not specified in the publication); 1.26 mM for gamma-L-Glu-aminobutanoate (wild-type, 37°C, pH not specified in the publication); 2.52 mM for Gly (mutant G371V, 37°C, pH not specified in the publication)
kcat: 0.052 s-1 for Gly (mutant G370V, 37°C, pH not specified in the publication); 0.133 s-1 for Gly (mutant G369V, 37°C, pH not specified in the publication); 2.36 s-1 for Gly (mutant G371V, 37°C, pH not specified in the publication); 18.8 s-1 for Gly (wild-type, 37°C, pH not specified in the publication)
Variants: G369V (mutation in G-loop glycine triad, about 0.7% of wild-type activity. Mutation decreases ligand binding and prevent active site closure and protection); G370V (mutation in G-loop glycine triad, about 0.3% of wild-type activity. Mutation decreases ligand binding and prevent active site closure and protection); G371V (mutation in G-loop glycine triad, about 13% of wild-type activity)

Slavens, K.D.; Brown, T.R.; Barakat, K.A.; Cundari, T.R.; Anderson, M.E. Valine 44 and valine 45 of human glutathione synthetase are key for subunit stability and negative cooperativity (2011), Biochem. Biophys. Res. Commun., 410, 597-601.
Organisms: Homo sapiens
Substrates and products: ATP + gamma-L-Glu-aminobutanoate + Gly -> ADP + phosphate + ophthalmic acid
KM: 0.32 mM for gamma-L-Glu-aminobutanoate (mutant V45W, pH 8.2, 37°C); 0.95 mM for gamma-L-Glu-aminobutanoate (mutant V44W, pH 8.2, 37°C); 1.42 mM for gamma-L-Glu-aminobutanoate (mutant V44A/V45A, pH 8.2, 37°C); 1.42 mM for gamma-L-Glu-aminobutanoate (wild-type, pH 8.2, 37°C); 1.54 mM for gamma-L-Glu-aminobutanoate (mutant V45A, pH 8.2, 37°C); 1.6 mM for gamma-L-Glu-aminobutanoate (mutant V44A, pH 8.2, 37°C)
kcat: 13.6 s-1 for gamma-L-Glu-aminobutanoate (mutant V45W, pH 8.2, 37°C); 16.4 s-1 for gamma-L-Glu-aminobutanoate (mutant V44W, pH 8.2, 37°C); 17.4 s-1 for gamma-L-Glu-aminobutanoate (mutant V45A, pH 8.2, 37°C); 18.9 s-1 for gamma-L-Glu-aminobutanoate (mutant V44A, pH 8.2, 37°C); 19.5 s-1 for gamma-L-Glu-aminobutanoate (wild-type, pH 8.2, 37°C); 21.7 s-1 for gamma-L-Glu-aminobutanoate (mutant V44A/V45A, pH 8.2, 37°C)
Variants: V44A (decrease in melting temperature, slight decrease in activity); V44A/V45A (decrease in melting temperature, initial activity similar to wild-type); V44W (decrease in melting temperature, 16% decrease in activity); V45A (decrease in melting temperature, slight decrease in activity); V45W (decrease in melting temperature, 30% decrease in activity)
Thermal stability: 41.3 °C (melting temperature, mutant V45W); 42.8 °C (melting temperature, mutant V44A/V45A); 47.8 °C (melting temperature, mutant V45A); 51.1 °C (melting temperature, mutant V44A); 57 °C (melting temperature, mutant V44W); 60.4 °C (melting temperature, wild-type)

Li, W.; Li, Z.; Yang, J.; Ye, Q. Production of glutathione using a bifunctional enzyme encoded by gshF from Streptococcus thermophilus expressed in Escherichia coli (2011), J. Biotechnol., 154, 261-268.
Organisms: Streptococcus thermophilus, Streptococcus thermophilus SIIM B218
Protein: D4N891 (bifucntional glutamate-cysteine ligase and glutathione synthetase) [Streptococcus thermophilus, Streptococcus thermophilus SIIM B218]
Inhibitors (-): insensitive to feedback inhibition caused by GSH even at 20 mM [Streptococcus thermophilus]
Cloning: expression in Escherichia coli [Streptococcus thermophilus]
Application: synthesis at elevated concentrations of the precursor amino acids and ATP, Escherichia coli JM109 pTrc99A-gshF produces 36 mM GSH with a molar yield of 0.9 mol/mol based on added cysteine and of 0.45 mol/mol based on added ATP. When ATP is replaced with glucose, the strain produces 7 mM in 3 h. In the presence of glucose and the pmr1 mutant of Saccharomyces cerevisiae BY4742 for ATP generation, Escherichia coli JM109 pTrc99A-gshF produces 33.9 mM GSH in 12 h with a yield of 0.85 mol/mol based on added l-cysteine [Streptococcus thermophilus]

Sharma, S.K.; Banyal, H.S. Characterization of Plasmodium berghei glutathione synthetase (2011), Parasitol. Int., 60, 321-323.
Organisms: Plasmodium berghei
Substrates and products: ATP + gamma-L-Glu-L-Cys + Gly -> ADP + phosphate + glutathione
Inhibitors (-): Al3+ (40% residual activity); Ba2+ (27% residual activity); Cd2+ (complete inhibition); Chloroquine (0.1 mM, 24% inhibition); Co2+ (complete inhibition); Cu2+ (15% residual activity); Fe3+ (24% residual activity); glutathione (noncompetitive); Hg2+ (complete inhibition); mefloquine (0.1 mM, 21% inhibition); no significant inhibition: amoxycillin, gentamycin, streptomycin, kanamycin, tetracycline, penicillin, artesunate, aablaquine and primaquine; Ni2+ (complete inhibition)
KM: 0.33 mM for ATP (pH 8.2, temperature not specified in the publication); 0.43 mM for Gly (pH 8.2, 37°C); 8.3 mM for gamma-L-Glu-L-Cys (pH 8.2, 37°C)
Specific activity: 29.95 µmol/min/mg (pH 8.2, 37°C)
Subunits: monomer (x * 70000, SDS-PAGE)
Molecular weight: 70000 Da (gel filtration)
pH optimum: 8-8.5
Temperature optimum: 37 °C
Thermal stability: 60 °C (10 min, no residual activity)
Purification: from Plasmodium berghei infected mouse erythrocytes